SynGO synapse annotation of Dgkb
GO-CAM causal activity model. Organism: Mus musculus.
Rationale: Impaired long-term potentiation (LTP) in DGKB KO mice.. Experimental description: Materials and Methods Animals Pregnant mice (day 14) (C57BL/6JJmsSlc) for the primary culture were obtained from Japan SLC Inc. (Hamamatsu, Japan). DGKβ KO mice were produced using the Sleeping Beauty transposon system.

Annotated activities:
1. activity of Dgkb [field potential recording, knockout: PMID 20657643]
   part of: modulation of chemical synaptic transmission (occurs in hippocampal formation) [PMID 20657643]

2. activity of Dgkb [field potential recording, knockout: PMID 20657643]
   part of: modulation of chemical synaptic transmission (occurs in Schaffer collateral - CA1 synapse) [PMID 20657643]

Gene products: Dgkb